Relations of Homo sapiens H2AC20 in NCI Pathway Interaction Database, through Pathway Commons
Pathway Commons derived these pairs by rule from the database's reactions. Any PMIDs belong to those reactions, and may not test the pair.

H2AC20 has its state changed by HDAC10 [PMID 8843877, 9139820, 9150135, 9150137, 9651585, 9790534 and 51 more]; HDAC9.